One subsystem of OptFlux repository model iBif452, a genome-scale metabolic model of an organism that the file does not name: 1 reaction.

reaction | equation | compartment | EC | gene rule | PMID
Biomass | 45 ATP_C10H16N5O13P3 [cytosol] + 45 H2O_H2O [cytosol] + 0.011843 Ammonium_H3N [cytosol] + 0.1537 L-Methionine_C5H11NO2S [cytosol] + 0.4232 L-Valine_C5H11NO2 [cytosol] + 0.2905 L-Isoleucine_C6H13NO2 [cytosol] + 0.404 L-Leucine_C6H13NO2 [cytosol] + 0.3432 L-Lysine_C6H14N2O2 [cytosol] + 0.2958 L-Arginine_C6H14N4O2 [cytosol] + 0.2537 L-Threonine_C4H9NO3 [cytosol] + 0.2211 L-Proline_C5H9NO2 [cytosol] + 0.2158 L-Serine_C3H7NO3 [cytosol] + 0.2411 L-Asparagine_C4H8N2O3 [cytosol] + 0.001831 NAD+_C21H27N7O14P2 [cytosol] + 0.000447 NADP+_C21H28N7O17P3 [cytosol] + 0.5137 L-Alanine_C3H7NO2 [cytosol] + 0.2632 L-Glutamate_C5H9NO4 [cytosol] + 0.2411 L-Aspartate_C4H7NO4 [cytosol] + 0.2632 L-Glutamine_C5H10N2O3 [cytosol] + 0.000223 5,10-Methylenetetrahydrofolate_C20H23N7O6 [cytosol] + 0.6126 Glycine_C2H5NO2 [cytosol] + 0.05684 L-Tryptophan_C11H12N2O2 [cytosol] + 0.09474 L-Histidine_C6H9N3O2 [cytosol] + 0.1759 L-Phenylalanine_C9H11NO2 [cytosol] + 0.1379 L-Tyrosine_C9H11NO3 [cytosol] + 0.09158 L-Cysteine_C3H7NO2S [cytosol] + 0.000223 10-Formyltetrahydrofolate_C20H23N7O7 [cytosol] + 0.1441 UTP_C9H15N2O15P3 [cytosol] + 0.1335 CTP_C9H16N3O14P3 [cytosol] + 0.02702 dCTP_C9H16N3O13P3 [cytosol] + 0.2151 GTP_C10H16N5O14P3 [cytosol] + 0.02702 dGTP_C10H16N5O13P3 [cytosol] + 0.02617 dATP_C10H16N5O12P3 [cytosol] + 0.124 Crosslinked peptideglycan_C203H318N28O87P2 [cytosol] + 0.02617 dTTP_C10H17N2O14P3 [cytosol] + 0.1294 capsular polysaccharide linkage unit, LPL specific_C30H59O32P1 [cytosol] → Biomass [boundary] + 45 ADP_C10H15N5O10P2 [cytosol] + 45 H+ [cytosol] + 45 Phosphate_H3O4P [cytosol] + 0.7739 Diphosphate_H4O7P2 [cytosol] | several | - | - | -

Subsystem: Biomass